Smad9 (MGI:MGI:1859993)
Organism: Mus musculus
Type: Gene Ontology causal activity model

Annotated activities:
- Smad9 acts causally upstream of or within BMP signaling pathway (occurs in neural tube) [direct assay: PMID 18590716]
- Smad9 acts causally upstream of or within obsolete cellular response to organic cyclic compound [direct assay: PMID 19103752]
- Smad9 acts causally upstream of or within hindbrain development (results in development of hindbrain) [mutant phenotype: PMID 15899870]
- Smad9 acts causally upstream of or within bone development [genetic interaction: PMID 19224984]
- Smad9 acts causally upstream of or within protein phosphorylation [direct assay: PMID 18776146]
- Smad9 acts causally upstream of or within cartilage development [genetic interaction: PMID 19224984]
- Smad9 acts causally upstream of or within BMP signaling pathway [genetic interaction: PMID 19224984]
- Smad9 acts causally upstream of or within midbrain development (results in development of midbrain) [mutant phenotype: PMID 15899870]
- Smad9 has protein binding; input Tob1 [physical interaction: PMID 11163184]
- Smad9 has protein binding; input Btg2 [physical interaction: PMID 15542835]
Other statements:
- Smad9 (located in cytoplasm) [direct assay: PMID 19103752]
- Smad9 (located in nucleus) [direct assay: PMID 19103752]